Relations of Homo sapiens SNORD49A in Comparative Toxicogenomics Database, through Pathway Commons

SNORD49A is affected by (-)-epigallocatechin 3-gallate [PMID 22079256]; 17beta-estradiol [PMID 23019147]; Arsenic [PMID 24525453]; potassium chromate [PMID 22079256]; versicolorin A [PMID 32106047].